Pathway figure: Janus Kinase Inhibitors in the Treatment of Vitiligo: A Review
Paper: Janus Kinase Inhibitors in the Treatment of Vitiligo: A Review. Fei Qi, et al. Front Immunol. 2021;12:790125. PMC8636851, F1
Text mining of the figure suggests these Mus musculus genes: Ifngr1, Ccl9, Stat1, Exa

Caption: (A) IFN- γ signaling and the Janus kinase (JAK)/signal transducer and activator of transcription (STAT) pathway in vitiligo. (B) The secretion of MMP-9 by keratinocytes, in response to IFN-γ and TNF-α, induced melanocytes detachment through E-cadherin disruption and released its soluble form, in the vitiligo skin comparing with the normal skin. (C) Illustrates the vitiligo pathogenesis: the IFN-γ-chemokine axis, with its associated positive-feedback loop: the autoreactive CD8+ T cells produce IFN-γ, which promotes depigmentation; IFN-γ simultaneously stimulates keratinocytes to express CXCR3 that binds to CXCL9 to recruit more melanocyte-reactive T cells. In addition, CXCL10 recruits T cells within the skin through the CXCR3 receptor, which prolongs and exacerbates the established vitiligo lesion. (D) The potential target for JAK inhibitors to treat vitiligo.
